Ctc1 (MGI:MGI:1916214)
Organism: Mus musculus
Type: Gene Ontology causal activity model

Annotated activities:
- Ctc1 acts causally upstream of or within telomere maintenance via telomere lengthening [mutant phenotype: PMID 22531781]
- Ctc1 acts causally upstream of or within hematopoietic stem cell proliferation [mutant phenotype: PMID 22531781]
- Ctc1 acts causally upstream of or within multicellular organism growth [mutant phenotype: PMID 22531781]
- Ctc1 acts causally upstream of or within positive regulation of fibroblast proliferation [mutant phenotype: PMID 22531781]
- Ctc1 acts causally upstream of or within thymus development [mutant phenotype: PMID 22531781]
- Ctc1 acts causally upstream of or within bone marrow development [mutant phenotype: PMID 22531781]
- Ctc1 acts causally upstream of or within spleen development [mutant phenotype: PMID 22531781]
- Ctc1 acts causally upstream of or within replicative senescence [mutant phenotype: PMID 22531781]
- Ctc1 acts causally upstream of or within chromosome organization [mutant phenotype: PMID 22531781]
- Ctc1 acts causally upstream of or within regulation of G2/M transition of mitotic cell cycle [mutant phenotype: PMID 22531781]
- Ctc1 acts causally upstream of or within DNA damage response [mutant phenotype: PMID 22531781]